The DUF4013 (DUF4013) Family (TC 9.B.330)

Transporter Classification Database family. Class 9: Incompletely Characterized Transport Systems; subclass 9.B: Putative transport proteins. 17 transport systems.

9.B.330.1.1  Uncharacterized protein of 371 aas and 6 TMSs
  Example: UP of Halorubrum kocurii
  Protein: M0P6L1 - Uncharacterized protein - Halorubrum kocurii JCM 14978 - 6 TMS

9.B.330.1.2  Putative transporter of unknown function. Two genes of similar sequence appear to occur adjacent to each other. These may together comprise a transport system.
  Example: Putative 2 component transporter of an archaeon, AarcLI AUX07852, a protein of 218 aas and 5 putative TMSs. AUXo7853, a protein of 336 aas and 6 putative TMSs.
  Proteins: AUX07852 - AUX07852.1 hypothetical protein AArcSl_0197 - archaeon AArc-Sl - 5 TMS; AUX07853 - AUX07853.1 hypothetical protein AArcSl_0198 - archaeon AArc-Sl - 6 TMS

9.B.330.1.3  Putative 2 component transporter of unknown function
  Example: Putative transporter of Chloroflexi bacterium HBX69530, protein of 230 and 5 TMSs HBX69529, protein of 227 aas and 4 TM
  Proteins: HBX69530 - HBX69530.1 TPA: hypothetical protein DEH25_09155 - Chloroflexi bacterium - 5 TMS; HBX69529 - HBX69529.1 TPA: hypothetical protein DEH25_09150 - Chloroflexi bacterium - 4 TMS

9.B.330.1.4  DUF4013 domain-containing protein of 212 aas and 5 TMSs.
  Example: DUF4013 protein of Methanoplanus limicola
  Protein: WP_004077474.1 - DUF4013 domain-containing protein - Methanoplanus limicola - 5 TMS

9.B.330.1.5  DUF4013 domain-containing protein of 364 aas and 5 C-terminal TMSs.
  Example: DUF4013 protein of Natrinema altunense
  Protein: WP_007109605.1 - DUF4013 domain-containing protein - Natrinema altunense - 5 TMS

9.B.330.1.6  Uncharacterized protein of 202 aas and 5 TMSs in a 1 + 2 + 2 arrangement.
  Example: UP of Opitutae bacterium
  Protein: HBO56952.1 - TPA: hypothetical protein DD622_00790 - Opitutae bacterium - 5 TMS

9.B.330.1.7  DUF4013 domain-containing protein of 212 aas and 5 TMSs in a 1 + 2 + 2 arrangement.
  Example: DUF4013 protein of Methanococcus maripaludis
  Protein: WP_011169973.1 - DUF4013 domain-containing protein - Methanococcus maripaludis - 5 TMS

9.B.330.1.8  DUF4013 domain-containing protein of 222 aas and 5 TMSs in a 1 + 2 + 2 TMS arrangement.
  Example: DUF4013 domain protein of Sphaerobacteraceae bacterium
  Protein: TVR69477.1 - DUF4013 domain-containing protein - Sphaerobacteraceae bacterium - 5 TMS

9.B.330.2.1  DUF4013 protein of 285 aas and 5 or 6 TMSs
  Example: DUF4013 protein of Senegalimassilia sp.
  Protein: WP_129425463.1 - DUF4013 domain-containing protein - Senegalimassilia sp. KGMB04484 - 6 TMS

9.B.330.2.2  DUF4013 domain-containing protein of 340 aas and 5 TMSs.
  Example: DUF4013 protein of Olsenella umbonata
  Protein: WP_090863754.1 - DUF4013 domain-containing protein - Olsenella umbonata - 5 TMS

9.B.330.2.3  Uncharacterized DUF4013 domain-containing protein of 273 aas and 6 TMSs in a 1 + 2 + 2 + 1 arrangement.
  Example: DUF4013 protein of Asaccharobacter celatus
  Protein: WP_117284543.1 - DUF4013 domain-containing protein - Asaccharobacter celatus - 6 TMS

9.B.330.3.1  Uncharacterized protein of 253 aas and 6 TMSs.
  Example: UP of Candidatus Rokubacteria bacterium (soil metagenome)
  Protein: PYN44451.1 - hypothetical protein DMD95_10745 - Candidatus Rokubacteria bacterium - 6 TMS

9.B.330.3.2  Uncharacterized protein of 289 aas and 5 TMSs.
  Example: UP of Planctomycetes bacterium
  Protein: QDU66794.1 - hypothetical protein Pla133_18700 - Planctomycetes bacterium Pla133 - 5 TMS

9.B.330.4.1  Prolipoprotein diacylglyceryl transferase of 303 aas and 7 TMSs in a 1 + 1 + 2 + 2 + 1 arrangement.
  Example: Transferase of Devosia crocina
  Protein: WP_092421239.1 - prolipoprotein diacylglyceryl transferase - Devosia crocina - 7 TMS

9.B.330.4.2  Prolipoprotein diacylglyceryl transferase of 272 aas and 7 TMSs in a 2 + 2 + 3 TMS arrangement.
  Example: Transferase of Lactobacilus plantarum
  Protein: WP_063487264.1 - prolipoprotein diacylglyceryl transferase - Lactobacillus plantarum - 7 TMS

9.B.330.4.3  Prolipoprotein diacylglyceryl transferase 2, phosphatidylglycerol:prolipoprotein diacylglycerol transferase, Lgt, of 285 aas and 3 TMSs, one N-terminal and two C-terminal.
  Example: Lgt of Candidatus Beckwithbacteria bacterium
  Protein: AKM79147 - AKM79147.1 lgt, Prolipoprotein diacylglyceryl transferase 2, phosphatidylglycerol:prolipoprotein diacylglycerol transferase - Candidatus Beckwithbacteria bacterium GW2011_GWC1_49_16 - 7 TMS

9.B.330.4.4  Prolipoprotein diacylglyceryl transferase of 260 aas and 7 TMSs.
  Example: DAGT of Candidatus Peribacter riflensis
  Protein: ALM13936.1 - prolipoprotein diacylglyceryl transferase - Candidatus Peribacter riflensis - 7 TMS